Reaction: O2 + NADPH <-> H2O2 + NADP+ (SABIO-RK)

Homo sapiens: NAD(P)H oxidase (EC 1.6.3.1).
  O2 + NADPH => H2O2 + NADP+; Vmax 2.283e-11 mol/s, concentration(NADPH) 0 to 2.5e-05 M, Km(NADPH) 3.5e-05 M
  NADPH + O2 => NADP+ + H2O2; concentration(Oleate) 0.0001 M, Km(NADPH) 2.8e-05 M, concentration(NADPH) 0 to 2.5e-05 M, Vmax 3.033e-11 mol/s
  NADPH + O2 => H2O2 + NADP+; Vmax 2.283e-11 mol/s, concentration(Stearate) 0.0001 M, concentration(NADPH) 0 to 2.5e-05 M, Km(NADPH) 3.5e-05 M
  NADPH + O2 => H2O2 + NADP+; concentration(NADPH) 0 to 2.5e-05 M, Vmax 2.417e-11 mol/s, Km(NADPH) 4e-05 M
  NADPH + O2 => H2O2 + NADP+; concentration(Stearate) 0.0001 M, Vmax 2.417e-11 mol/s, concentration(NADPH) 0 to 2.5e-05 M, Km(NADPH) 4e-05 M
  NADPH + O2 => H2O2 + NADP+; concentration(Oleate) 0.0001 M, Km(NADPH) 2.5e-05 M, Vmax 2.917e-11 mol/s, concentration(NADPH) 0 to 2.5e-05 M